Text mining of the figure suggests these Homo sapiens genes: NPS, IFNG, CD4, MYD88

Caption: Schematic diagram of the proposed effects of ZnO nanocomposites on antigen-presenting cells and their potential role in inducing T cell responses in draining lymph node. Various forms of ZnO nanocomposites (e.g., ZnO NPs and NWs) can stimulate inflammatory responses in antigen-presenting cells via TLR recognition or direct endocytosis/phagocytosis, which subsequently initiates immune signaling cascades. TLR stimulation by ZnO nanocomposites can upregulate downstream molecules IRAK and TRAF, and enhance subsequent MAPK pathways. Then, the inhibitor of NFκB, IκB, is degraded and NFκB is activated accordingly. Endocytosed ZnO nanocomposites transported into the acidic lysosomes dissociate into Zn2+ ions and ionic form of zinc disrupts oxidative balance, increasing ROS generation. Ultimately, upregulation of pro-inflammatory signaling pathway and ROS generation enhance the production of pro-inflammatory cytokines and chemokines, and increase the surface expression of co-stimulatory and antigen presenting molecules. Stimulated antigen presenting cells migrate into draining lymph node and prime naïve CD4 and CD8 T cells into effector T cells, which can initiate both humoral and cell-mediated immune responses against specific antigen associated with ZnO nanocomposites. A representative example of anti-cancer immunity induced by ZnO nanocomposites coated with a tumor antigen, carcinoembryonic antigen (CEA), is presented in the right panel (Reproduced from Sharma et al. [] which is licensed under a Creative Commons Attribution-(CC BY 4.0) International License (https://creativecommons.org/licenses/by-nc/3.0/).). NP: nanoparticle, NW: nanowire, TLR: Toll-like receptor, MyD88: myeloid differentiation primary response protein-88, IRAK: IL-1 receptor associated kinase, TRAF: TNFR-associated factor, MAPK: mitogen-activated protein kinase pathway, NFκB: nuclear factor κ chain enhancer of activated B cells, IκB: inhibitor of κB, AP-1: activator protein 1, ROS: reactive oxygen species.
Paper: Application of ZnO-Based Nanocomposites for Vaccines and Cancer Immunotherapy. Prashant Sharma, et al. Pharmaceutics. 2019 Oct;11(10):493. PMC6835776, Figure 3
Pathway figure: Proposed effects of ZnO nanocomposites on antigen-presenting cells and their potential role in inducing T cell responses in draining lymph node
